Regulator: CHRNB3
Type: protein
Organism: Homo sapiens
Identifier: Q05901
Protein name: Neuronal acetylcholine receptor subunit beta-3

Targets:
1. CHRNB3 up-regulates the activity of APC by binding. PMID 14502292
2. CHRNB3 is a component of Neuronal nicotinic acetylcholine receptor complex, alpha3-alpha6-beta2-beta3 (complex). PMID 25460185